Organism: Homo sapiens

Regulation collected from pathway and interaction resources:
- AR (Androgen receptor) regulates transcription of [this gene product] [HTRIdb; PMID 20610535]

Intercellular roles and location: intracellular

Target: FYB2
Identifier: Q5VWT5
Protein name: FYN-binding protein 2